Regulator: CSRP3 (cysteine and glycine rich protein 3)
Species: Homo sapiens
Database: CollecTRI2
Regulator class: candidate transcription cofactor
Content: signed links from curated resources and from text mining of abstracts (ExTRI2); counts in brackets are statements of an increase or a decrease

Activated targets (8):
- MYOD1 (myogenic differentiation 1): ExTRI2 (2 up, 0 down); PMID 9234731, 27551448, 16093282
- PDE3B (phosphodiesterase 3B): ExTRI2; PMID 34883249
- RIPK3 (receptor interacting serine/threonine kinase 3): ExTRI2; PMID 31902237
- NPPB (natriuretic peptide B): ExTRI2 (2 up, 0 down); PMID 19376126, 33689182
- NPPA (natriuretic peptide A): ExTRI2; PMID 33689182
- ATP2A2 (ATPase sarcoplasmic/endoplasmic reticulum Ca2+ transporting 2): ExTRI2 (2 up, 1 down); PMID 20490897, 22371524
- MYH7 (myosin heavy chain 7): ExTRI2; PMID 17587059
- UCP3 (uncoupling protein 3): ExTRI2; PMID 14656997

Repressed targets (4):
- MIR1225 (microRNA 1225): ExTRI2; PMID 38115999
- NRAP (nebulin related anchoring protein): ExTRI2 (1 up, 1 down); PMID 11352937, 15205937
- PRKCA (protein kinase C alpha): ExTRI2 (0 up, 2 down); PMID 27353086
- TRPC3 (transient receptor potential cation channel subfamily C member 3): ExTRI2; PMID 21565173

Targets with no sign in the literature, given a positive sign by the database's default rules (6):
- APOA1 (apolipoprotein A1): ExTRI2; PMID 20559986
- CRP (C-reactive protein): ExTRI2; PMID 20559986
- TTN (titin): ExTRI2; PMID 28712031
- ANPEP (alanyl aminopeptidase, membrane): ExTRI2; PMID 33264027
- FGF2 (fibroblast growth factor 2): ExTRI2; PMID 20559986
- CCL7 (C-C motif chemokine ligand 7): ExTRI2; PMID 20559986
